Organism: Pelobacter propionicus (strain DSM 2379 / NBRC 103807 / OttBd1)

Sub-pathway: UDP from UMP (UMPK route)
Step 1 of 1: Uridylate kinase, gene pyrH (Ppro_2046), UniProt A1AQN4, EC 2.7.4.22
  UMP + ATP = UDP + ADP [RHEA:24400]
  Regulation: Allosterically activated by GTP. Inhibited by UTP.
  Location: Cytoplasm
  Evidence for the pathway: by sequence model

Sub-pathway: CTP from UDP
Step 2 of 2: CTP synthase, gene pyrG (Ppro_1614), UniProt A1APF9, EC 6.3.4.2
  UTP + L-glutamine + ATP + H2O = CTP + L-glutamate + ADP + phosphate + 2 H(+) [RHEA:26426]
  L-glutamine + H2O = L-glutamate + NH4(+) [RHEA:15889]
  UTP + NH4(+) + ATP = CTP + ADP + phosphate + 2 H(+) [RHEA:16597]
  Regulation: Allosterically activated by GTP, when glutamine is the substrate; GTP has no effect on the reaction when ammonia is the substrate. The allosteric effector GTP functions by stabilizing the protein conformation that binds the tetrahedral intermediate(s) formed during glutamine hydrolysis. Inhibited by the product CTP, via allosteric rather than competitive inhibition.
  Function: Catalyzes the ATP-dependent amination of UTP to CTP with either L-glutamine or ammonia as the source of nitrogen. Regulates intracellular CTP levels through interactions with the four ribonucleotide triphosphates.
  Evidence for the pathway: by sequence model

Pathway: CTP biosynthesis via de novo pathway (pyrimidine metabolism) in Pelobacter propionicus (strain DSM 2379 / NBRC 103807 / OttBd1).
